# BCL2 apoptosis regulator
Class: protein
Family: B-cell lymphoma 2 (Bcl-2) protein family
Genes: human BCL2; mouse Bcl2; rat Bcl2

Ligands:
Approved drug: lisaftoclax (antagonist; pKi 10.0; human; PMID 32093809)
Approved drug: sonrotoclax (antagonist; pIC50 9.5; human; PMID 38695063)
Approved drug: sonrotoclax (antagonist; pIC50 10.7; human; PMID 38695063)
Approved drug: venetoclax (antagonist, selective; pKi 11.0; human; PMID 23291630)
ABT-737 (antagonist, non-selective; pKi 9.0; human; PMID 17256834)
APG-1252-M1 (antagonist; pKi 9.4; human)
AZD4320 (antagonist; pIC50 9.5; human)
navitoclax (antagonist, non-selective; pKi 9.0; human; PMID 18841882)
obatoclax (antagonist; pKi 6.0; human; PMID 29407973)